Category: Hypotonia-Cystinuria Syndrome
Organism: Homo sapiens
Source: DisGeNet, disease

Members (4):
CAMKMT, PPM1B, PREPL, SLC3A1